Pathway figure: Schematic abstract of the S100A8/A9‒MCAM-mediated GC progression
Paper: S100A8/A9-MCAM signaling promotes gastric cancer cell progression via ERK-c-Jun activation. Youyi Chen, et al. In Vitro Cell Dev Biol Anim. 2025 Sep 9;61(9). PMC12628424, F6
Text mining of the figure suggests these Homo sapiens genes: S100A8, GC, MCAM, GCNT3, S100A9

Caption: Schematic abstract of the S100A8/A9‒MCAM-mediated GC progression.As the GC milieu is inherently inflammatory, the active secretion of S100A8/A9 by infiltrated neutrophils and macrophages becomes a key factor in fueling GC cells via the S100A8/A9 receptor MCAM on MCAM-positive cells. The binding of S100A8/A9 to MCAM triggers an oncogenic ERK–c-Jun signaling cascade and potentially other pathways, which act in concert to contribute to the activation of multiple oncogenic genes. This collaborative nature of the pathways involved in GC progression underscores the complexity and interconnectedness of our research. Notably, MCAM mRNA is re-expressed by the revealed pathway at a significant level, and the GCNT3-mediated glycosylation process may further stabilize the translated MCAM protein, resulting in a high level of MCAM protein on the surface of GC cells. The feed-forward loop of the S100A8/A9–MCAM–ERK-c-Jun signaling pathway emerges as a key regulator of malignant progression in GC
